Organism: Pseudomonas aeruginosa PAO1
Location: Cytoplasmic Membrane
General function: transport, response to antibiotic, response to antibiotic, response to antibiotic, response to antibiotic, response to drug, ion transport
Specific function: drug transmembrane transporter activity, transporter activity, drug transmembrane transporter activity

Protein: Resistance-Nodulation-Cell Division (RND) multidrug efflux transporter MexY RND multidrug efflux transporter (mexY, PA2018); also called amrB; mexH